Salmonella enterica serotype O:8 O antigen biosynthesis (MetaCyc pathway; reactions matched in BKMS-react)

- undecaprenyl-phosphate galactose phosphotransferase (EC 2.7.8.6): UDP-alpha-D-galactose + undecaprenyl phosphate = UMP + alpha-D-galactosyl-diphosphoundecaprenol
   note: natural substrates
   ids: KEGG R01535; MetaCyc 2.7.8.6-RXN; BRENDA BR48094
- GDP-Man:alpha-D-Man-(1->3)-alpha-D-Gal diphosphoundecaprenol alpha-1,2-mannosyltransferase (EC 2.4.1.380): GDP-alpha-D-mannose + alpha-D-Man-(1->3)-alpha-D-Gal-PP-Und = GDP + alpha-D-Man-(1->2)-alpha-D-Man-(1->3)-alpha-D-Gal-PP-Und
   note: natural substrates
   ids: MetaCyc RXN-21847; BRENDA BR53237
- GDP-Man:alpha-D-Gal-diphosphoundecaprenol alpha-1,3-mannosyltransferase (EC 2.4.1.379): GDP-alpha-D-mannose + alpha-D-Gal-PP-Und = alpha-D-Man-(1rarr3)-alpha-D-Gal-PP-Und + GDP + H+
   note: natural substrates
   ids: MetaCyc RXN-21846
- CDP-abequose:alpha-L-Rha2OAc-(1->2)-alpha-D-Man-(1->2)-alpha-D-Man-(1->3)-alpha-D-Gal-PP-Und alpha-1,3-abequosyltransferase (EC 2.4.1.382): CDP-alpha-D-abequose + 2-O-acetyl-alpha-L-Rha-(1->2)-alpha-D-Man-(1->2)-alpha-D-Man-(1->3)-alpha-D-Gal-PP-Und = CDP + alpha-D-Abe-(1->3)-2-O-acetyl-alpha-L-Rha-(1->2)-alpha-D-Man-(1->2)-alpha-D-Man-(1->3)-alpha-D-Gal-PP-Und
   note: natural substrates
   ids: MetaCyc RXN-21849; BRENDA BR53239
- dTDP-Rha:alpha-D-Man-(1->3)-alpha-D-Gal diphosphoundecaprenol alpha-1,2-rahmnosyltransferase (EC 2.4.1.381): dTDP-beta-L-rhamnose + alpha-D-Man-(1rarr2)-alpha-D-Man-(1rarr3)-alpha-D-Gal-PP-Und = alpha-L-Rha-(1rarr2)-alpha-D-Man-(1rarr2)-alpha-D-Man-(1rarr3)-alpha-D-Gal-PP-Und + dTDP + H+
   note: natural substrates
   ids: MetaCyc RXN-21848
- alpha-L-Rha-(1->2)-alpha-D-Man-(1->2)-alpha-D-Man-(1->3)-alpha-D-Gal-PP-Und 2IV-O-acetyltransferase (EC 2.3.1.303): acetyl-CoA + alpha-L-Rha-(1rarr2)-alpha-D-Man-(1rarr2)-alpha-D-Man-(1rarr3)-alpha-D-Gal-PP-Und = coenzyme A + alpha-L-Rha2OAc-(1rarr2)-alpha-D-Man-(1rarr2)-alpha-D-Man-(1rarr3)-alpha-D-Gal-PP-Und
   note: natural substrates
   ids: MetaCyc RXN-21864
-  (EC 2.4.99): alpha-Abe-(1rarr3)-2OAc-alpha-L-Rha-(1rarr2)-alpha-D-Man-(1rarr2)-alpha-D-Man-(1rarr3)-alpha-D-Gal-PP-Und = Salmonella enterica serotype O:8 O antigen + di-trans,octa-cis-undecaprenyl diphosphate + H+
   note: natural substrates, protein
   ids: MetaCyc RXN-22032
- no enzyme assigned: alpha-Abe-(1rarr3)-2OAc-alpha-L-Rha-(1rarr2)-alpha-D-Man-(1rarr2)-alpha-D-Man-(1rarr3)-alpha-D-Gal-PP-Und + H+ = alpha-Abe-(1rarr3)-2OAc-alpha-L-Rha-(1rarr2)-alpha-D-Man-(1rarr2)-alpha-D-Man-(1rarr3)-alpha-D-Gal-PP-Und + H+
   note: natural substrates
   ids: MetaCyc TRANS-RXN-432
Gene names in square brackets are Swiss-Prot proteins with that EC number.